RNF39 (Homo sapiens): relations recorded in Comparative Toxicogenomics Database
Gene-to-gene relations here were derived automatically, often by joining two papers through a shared chemical. They need not mean that one gene acts on the other.

RNF39 has its expression controlled by TGFB1 [PMID 30165855].
RNF39 is affected by 17beta-estradiol [PMID 30165855]; 5-aza-2'-deoxycytidine [PMID 23300844]; CGP 52608 [PMID 28238834]; N(alpha)-methyl-L-tryptophan [PMID 31054353]; aristolochic acid A [PMID 33212167]; atrazine [PMID 22378314]; benzo[a]pyrene [PMID 27901495]; bisphenol A [PMID 31601247]; cadmium atom [PMID 24376830]; calcitriol [PMID 16002434]; cisplatin [PMID 23300844]; crocidolite asbestos [PMID 25351596]; dicrotophos [PMID 28302478]; fulvestrant [PMID 31601247]; nickel atom [PMID 24768652]; silicon dioxide [PMID 22300531, 25351596]; sodium dodecyl sulfate [PMID 31734321].
RNF39 is in a complex with RORA.